HSD6, hydroxysteroid dehydrogenase 6 (Arabidopsis thaliana)
===========================================================

Lipid-related gene in the LIPID MAPS Proteome Database (LMP009644). Gene ID 835149. UniProt Q9LUE4.

Synonyms: AtHSD6; HSD6; hydroxysteroid dehydrogenase 6; MFB16.17; MFB16_17
Alternate names: hydroxysteroid dehydrogenase 6
EC Number: 1.1.1.-
Similarity: Belongs to the short-chain dehydrogenases/reductases (SDR) family. {ECO:0000305}.
Subcellular Location: Membrane {ECO:0000305}; Single-pass type II membrane protein {ECO:0000305}.
Reactome pathways: Glucocorticoid biosynthesis; Metabolism; Metabolism of lipids and lipoproteins; Metabolism of steroid hormones and vitamin D
GO function: oxidoreductase activity (IEA)
GO process: steroid biosynthetic process (IEA)
GO component: integral component of membrane (IEA)
Domains: Glucose/ribitol dehydrogenase; NAD(P)-binding domain; Short-chain dehydrogenase/reductase SDR; Short-chain dehydrogenase/reductase, conserved site